Moxifloxacin
Cavia porcellus, Comparative Toxicogenomics Database, MeSH D000077266

Effects on cell and tissue processes:
- Moxifloxacin affects cardiac conduction, in Heart Ventricles (PMID 31981640)
- Moxifloxacin results in increased negative regulation of delayed rectifier potassium channel activity, in Heart Ventricles (PMID 31981640)
- Moxifloxacin results in increased negative regulation of heart rate, in Heart (PMID 25822712)
- Moxifloxacin results in increased negative regulation of voltage-gated potassium channel activity involved in ventricular cardiac muscle cell action potential repolarization, in Heart (PMID 25822712)
- Moxifloxacin results in increased negative regulation of voltage-gated potassium channel activity involved in ventricular cardiac muscle cell action potential repolarization, in Heart Ventricles (PMID 31981640)
